L-tyrosine biosynthesis IV

Organisms with evidence: Homo sapiens
Source: MetaCyc

Identifier: PWY-6134
Pathway class: L-tyrosine Biosynthesis
Expected taxonomic range: Metazoa
References: PMID 11592814, 9468332, 10333495, 11113566, 1093910, 7899493, 1680529, 4265522, 10655515, 8128228, 4004813, 2762302, 10727395, 21852350

Summary:
In humans, L-phenylalanine is an indispensable amino acid, which may either be used for protein synthesis or be converted to the nonessential amino acid L-tyrosine, the precursor for catecholamine and thyroid hormone synthesis. L-tyrosine is not considered indispensable, despite being an essential component of body proteins, because it can be synthesized from L-phenylalanine [PMID 4265522, 1093910].

phenylalanine hydroxylase (EC 1.14.16.1) is responsible for the irreversible oxidation of the essential amino acid L-phenylalanine to L-tyrosine in animals. The enzyme is found mostly in the liver [PMID 4004813] and in the kidney [PMID 10655515], and its subcellular location is the cytoplasm. The enzyme, whose active form is tetrameric, requires the binding of L-phenylalanine to the regulatory domain in order to promote phosphorylation of Ser16, followed by a conformational change, which allows the formation of active tetramers from inactive precursor dimers. Once the active tetrameric form of the enzyme has been produced, L-phenylalanine and the cofactor tetrahydrobiopterin can bind to the active site domain initiating catalysis.

In addition, phenylalanine hydroxylase is tightly coupled to pterin-4α-carbinolamine dehydratase (EC 4.2.1.96), the key enzyme that is responsible for the recycling of the cofactor tetrahydrobiopterin. It has been shown that pterin-4α-carbinolamine dehydratase increases the rate of phenylalanine hydroxylase 7-fold, and converts the product 4α-hydroxy-tetrahydrobiopterin to 7,8-dihydrobiopterin by dehydration, which is further reduced to tetrahydrobiopterin in the presence of NADH by dihydropteridine reductase (EC 1.6.99.7).

Reactions in order:
1. L-phenylalanine + oxygen + a 5,6,7,8-tetrahydropteridine => L-tyrosine + a 4a-hydroxytetrahydropteridine (EC 1.14.16.1; RXN66-569)
   enzyme: phenylalanine hydroxylase [Chromobacterium violaceum], encoded by phhA (CV_3180)
   enzyme: phenylalanine 4-monooxygenase [Homo sapiens], encoded by PAH (P00439); activated by L-phenylalanine (allosteric)

Genes (2): phhA, PAH
